Recon 2: Keratan sulfate degradation
Organism: Homo sapiens
75 reactions and 11 genes.

reaction | equation | compartment | EC | gene rule | PMID
alpha-fucosidase, extracellular | H2O + keratan sulfate I -> L-fucose + keratan sulfate I, degradation product 1 | extracellular space | 3.2.1.51 | FUCA2 | 10460218, 11389735, 12604617, 2317201
alpha-fucosidase, lysosomal | H2O + keratan sulfate I -> L-fucose + keratan sulfate I, degradation product 1 | lysosome | 3.2.1.51 | FUCA1 | 11870229, 1769200, 2803312, 2983333
glycosylasparaginase, lysosomal | H2O + keratan sulfate I, degradation product 1 -> protein-linked asparagine residue (N-glycosylation site) + keratan sulfate I, degradation product 2 | lysosome | 3.5.1.26 | AGA | 1703489, 2401370, 8002961
endo-beta-N-acetylglucosaminidase, lysosomal | H2O + keratan sulfate I, degradation product 2 -> N-acetyl-D-glucosamine + keratan sulfate I, degradation product 3 | lysosome | 3.2.1.96 | - | -
sialidase, lysosomal | H2O + keratan sulfate I, degradation product 3 -> N-acetylneuraminate + keratan sulfate I, degradation product 4 | lysosome | 3.2.1.18 | (CTSA) and (GLB1) and (GALNS) and (NEU1) | 11550799, 1755850, 1794986, 1953646, 2111707, 3143362, 39554, 7213753, 7575473, 8985184, 9020182, 9054950
galactose-6-sulfate sulfatase, lysosomal | H2O + keratan sulfate I, degradation product 4 <-> H+ + sulfate + keratan sulfate I, degradation product 5 | lysosome | 3.1.6.4 | (CTSA) and (GLB1) and (GALNS) and (NEU1) | 11550799, 1755850, 1794986, 1953646, 2111707, 3143362, 39554, 7213753, 7575473, 8985184, 9020182, 9054950
beta-galactosidase, lysosomal | 2 H2O + keratan sulfate I, degradation product 5 -> 2 D-Galactose + keratan sulfate I, degradation product 6 | lysosome | 3.2.1.23 | (CTSA) and (GLB1) and (GALNS) and (NEU1) or (CTSA) and (GLB1) | 11550799, 1755850, 1794986, 1953646, 2111707, 3143362, 39554, 7213753, 7575473, 8985184, 9020182, 9054950
beta-N-acetylhexosaminidase A, lysosomal | 3 H2O + keratan sulfate I, degradation product 6 -> H+ + 2 N-acetyl-D-glucosamine + sulfate + keratan sulfate I, degradation product 8 | lysosome | - | (HEXA) or (HEXA and HEXB) | 10336991, 11707436, 12706724, 8993162
beta-galactosidase, lysosomal | H2O + keratan sulfate I, degradation product 8 -> D-Galactose + keratan sulfate I, degradation product 9 | lysosome | 3.2.1.23 | (CTSA) and (GLB1) and (GALNS) and (NEU1) or (CTSA) and (GLB1) | 11550799, 1755850, 1794986, 1953646, 2111707, 3143362, 39554, 7213753, 7575473, 8985184, 9020182, 9054950
beta-N-acetylhexosaminidase A, lysosomal | 2 H2O + keratan sulfate I, degradation product 9 -> H+ + N-acetyl-D-glucosamine + sulfate + keratan sulfate I, degradation product 11 | lysosome | - | (HEXA) or (HEXA and HEXB) | 10336991, 11707436, 12706724, 8993162
beta-galactosidase, lysosomal | H2O + keratan sulfate I, degradation product 11 -> D-Galactose + keratan sulfate I, degradation product 12 | lysosome | 3.2.1.23 | (CTSA) and (GLB1) and (GALNS) and (NEU1) or (CTSA) and (GLB1) | 11550799, 1755850, 1794986, 1953646, 2111707, 3143362, 39554, 7213753, 7575473, 8985184, 9020182, 9054950
beta-N-acetylhexosaminidase A, lysosomal | 2 H2O + keratan sulfate I, degradation product 12 -> H+ + N-acetyl-D-glucosamine + sulfate + keratan sulfate I, degradation product 14 | lysosome | - | (HEXA) or (HEXA and HEXB) | 10336991, 11707436, 12706724, 8993162
beta-galactosidase, lysosomal | H2O + keratan sulfate I, degradation product 14 -> D-Galactose + keratan sulfate I, degradation product 15 | lysosome | 3.2.1.23 | (CTSA) and (GLB1) and (GALNS) and (NEU1) or (CTSA) and (GLB1) | 11550799, 1755850, 1794986, 1953646, 2111707, 3143362, 39554, 7213753, 7575473, 8985184, 9020182, 9054950
beta-N-acetylhexosaminidase A, lysosomal | 2 H2O + keratan sulfate I, degradation product 15 -> H+ + N-acetyl-D-glucosamine + sulfate + keratan sulfate I, degradation product 17 | lysosome | - | (HEXA) or (HEXA and HEXB) | 10336991, 11707436, 12706724, 8993162
beta-galactosidase, lysosomal | H2O + keratan sulfate I, degradation product 17 -> D-Galactose + keratan sulfate I, degradation product 18 | lysosome | 3.2.1.23 | (CTSA) and (GLB1) and (GALNS) and (NEU1) or (CTSA) and (GLB1) | 11550799, 1755850, 1794986, 1953646, 2111707, 3143362, 39554, 7213753, 7575473, 8985184, 9020182, 9054950
beta-N-acetylhexosaminidase A, lysosomal | 2 H2O + keratan sulfate I, degradation product 18 -> H+ + N-acetyl-D-glucosamine + sulfate + keratan sulfate I, degradation product 20 | lysosome | - | (HEXA) or (HEXA and HEXB) | 10336991, 11707436, 12706724, 8993162
beta-galactosidase, lysosomal | H2O + keratan sulfate I, degradation product 20 -> D-Galactose + keratan sulfate I, degradation product 21 | lysosome | 3.2.1.23 | (CTSA) and (GLB1) and (GALNS) and (NEU1) or (CTSA) and (GLB1) | 11550799, 1755850, 1794986, 1953646, 2111707, 3143362, 39554, 7213753, 7575473, 8985184, 9020182, 9054950
beta-N-acetylhexosaminidase A, lysosomal | 2 H2O + keratan sulfate I, degradation product 21 -> H+ + N-acetyl-D-glucosamine + sulfate + keratan sulfate I, degradation product 23 | lysosome | - | (HEXA) or (HEXA and HEXB) | 10336991, 11707436, 12706724, 8993162
beta-galactosidase, lysosomal | H2O + keratan sulfate I, degradation product 23 -> D-Galactose + keratan sulfate I, degradation product 24 | lysosome | 3.2.1.23 | (CTSA) and (GLB1) and (GALNS) and (NEU1) or (CTSA) and (GLB1) | 11550799, 1755850, 1794986, 1953646, 2111707, 3143362, 39554, 7213753, 7575473, 8985184, 9020182, 9054950
beta-N-acetylhexosaminidase A, lysosomal | 2 H2O + keratan sulfate I, degradation product 24 -> H+ + N-acetyl-D-glucosamine + sulfate + keratan sulfate I, degradation product 26 | lysosome | - | (HEXA) or (HEXA and HEXB) | 10336991, 11707436, 12706724, 8993162
beta-galactosidase, lysosomal | H2O + keratan sulfate I, degradation product 26 -> D-Galactose + keratan sulfate I, degradation product 27 | lysosome | 3.2.1.23 | (CTSA) and (GLB1) and (GALNS) and (NEU1) or (CTSA) and (GLB1) | 11550799, 1755850, 1794986, 1953646, 2111707, 3143362, 39554, 7213753, 7575473, 8985184, 9020182, 9054950
beta-N-acetylhexosaminidase A, lysosomal | 2 H2O + keratan sulfate I, degradation product 27 -> H+ + N-acetyl-D-glucosamine + sulfate + keratan sulfate I, degradation product 29 | lysosome | - | (HEXA) or (HEXA and HEXB) | 10336991, 11707436, 12706724, 8993162
beta-galactosidase, lysosomal | H2O + keratan sulfate I, degradation product 29 -> D-Galactose + keratan sulfate I, degradation product 30 | lysosome | 3.2.1.23 | (CTSA) and (GLB1) and (GALNS) and (NEU1) or (CTSA) and (GLB1) | 11550799, 1755850, 1794986, 1953646, 2111707, 3143362, 39554, 7213753, 7575473, 8985184, 9020182, 9054950
beta-N-acetylhexosaminidase A, lysosomal | 2 H2O + keratan sulfate I, degradation product 30 -> H+ + N-acetyl-D-glucosamine + sulfate + keratan sulfate I, degradation product 32 | lysosome | - | (HEXA) or (HEXA and HEXB) | 10336991, 11707436, 12706724, 8993162
beta-galactosidase, lysosomal | H2O + keratan sulfate I, degradation product 32 -> D-Galactose + keratan sulfate I, degradation product 33 | lysosome | 3.2.1.23 | (CTSA) and (GLB1) and (GALNS) and (NEU1) or (CTSA) and (GLB1) | 11550799, 1755850, 1794986, 1953646, 2111707, 3143362, 39554, 7213753, 7575473, 8985184, 9020182, 9054950
beta-N-acetylhexosaminidase A, lysosomal | 2 H2O + keratan sulfate I, degradation product 33 -> H+ + N-acetyl-D-glucosamine + sulfate + keratan sulfate I, degradation product 35 | lysosome | - | (HEXA) or (HEXA and HEXB) | 10336991, 11707436, 12706724, 8993162
beta-galactosidase, lysosomal | H2O + keratan sulfate I, degradation product 35 -> D-Galactose + keratan sulfate I, degradation product 36 | lysosome | 3.2.1.23 | (CTSA) and (GLB1) and (GALNS) and (NEU1) or (CTSA) and (GLB1) | 11550799, 1755850, 1794986, 1953646, 2111707, 3143362, 39554, 7213753, 7575473, 8985184, 9020182, 9054950
beta-N-acetylhexosaminidase A, lysosomal | 2 H2O + keratan sulfate I, degradation product 36 -> H+ + N-acetyl-D-glucosamine + sulfate + keratan sulfate I, degradation product 38 | lysosome | - | (HEXA) or (HEXA and HEXB) | 10336991, 11707436, 12706724, 8993162
beta-galactosidase, lysosomal | H2O + keratan sulfate I, degradation product 38 -> D-Galactose + keratan sulfate I, degradation product 39 | lysosome | 3.2.1.23 | (CTSA) and (GLB1) and (GALNS) and (NEU1) or (CTSA) and (GLB1) | 11550799, 1755850, 1794986, 1953646, 2111707, 3143362, 39554, 7213753, 7575473, 8985184, 9020182, 9054950
beta-N-acetylhexosaminidase, lysosomal | H2O + keratan sulfate I, degradation product 39 -> N-acetyl-D-glucosamine + keratan sulfate I, degradation product 40 | lysosome | 3.2.1.52 | (HEXB) or (HEXA) or (HEXA and HEXB) | 10336991, 11707436, 12706724, 8993162
beta-galactosidase, lysosomal | H2O + keratan sulfate I, degradation product 40 -> D-Galactose + keratan sulfate I, degradation product 41 | lysosome | 3.2.1.23 | (CTSA) and (GLB1) and (GALNS) and (NEU1) or (CTSA) and (GLB1) | 11550799, 1755850, 1794986, 1953646, 2111707, 3143362, 39554, 7213753, 7575473, 8985184, 9020182, 9054950
beta-N-acetylhexosaminidase, lysosomal | H2O + keratan sulfate I, degradation product 41 -> (alpha-D-mannosyl)2-beta-D-mannosyl-N-acetylglucosamine + N-acetyl-D-glucosamine | lysosome | 3.2.1.52 | (HEXB) or (HEXA and HEXB) or (HEXA) | 10336991, 11707436, 12706724, 8993162
N-acetylglucosamine-6-sulfatase, lysosomal | H2O + keratan sulfate I, degradation product 6 <-> H+ + sulfate + keratan sulfate I, degradation product 7 | lysosome | 3.1.6.14 | GNS | 3196333, 3689314, 3689315
beta-N-acetylhexosaminidase, lysosomal | 2 H2O + keratan sulfate I, degradation product 7 -> 2 N-acetyl-D-glucosamine + keratan sulfate I, degradation product 8 | lysosome | 3.2.1.52 | (HEXB) or (HEXA) or (HEXA and HEXB) | 10336991, 11707436, 12706724, 8993162
N-acetylglucosamine-6-sulfatase, lysosomal | H2O + keratan sulfate I, degradation product 9 <-> H+ + sulfate + keratan sulfate I, degradation product 10 | lysosome | 3.1.6.14 | GNS | 3196333, 3689314, 3689315
beta-N-acetylhexosaminidase, lysosomal | H2O + keratan sulfate I, degradation product 10 -> N-acetyl-D-glucosamine + keratan sulfate I, degradation product 11 | lysosome | 3.2.1.52 | (HEXA) or (HEXA and HEXB) or (HEXB) | 10336991, 11707436, 12706724, 8993162
N-acetylglucosamine-6-sulfatase, lysosomal | H2O + keratan sulfate I, degradation product 12 <-> H+ + sulfate + keratan sulfate I, degradation product 13 | lysosome | 3.1.6.14 | GNS | 3196333, 3689314, 3689315
beta-N-acetylhexosaminidase, lysosomal | H2O + keratan sulfate I, degradation product 13 -> N-acetyl-D-glucosamine + keratan sulfate I, degradation product 14 | lysosome | 3.2.1.52 | (HEXB) or (HEXA) or (HEXA and HEXB) | 10336991, 11707436, 12706724, 8993162
N-acetylglucosamine-6-sulfatase, lysosomal | H2O + keratan sulfate I, degradation product 15 <-> H+ + sulfate + keratan sulfate I, degradation product 16 | lysosome | 3.1.6.14 | GNS | 3196333, 3689314, 3689315
beta-N-acetylhexosaminidase, lysosomal | H2O + keratan sulfate I, degradation product 16 -> N-acetyl-D-glucosamine + keratan sulfate I, degradation product 17 | lysosome | 3.2.1.52 | (HEXB) or (HEXA) or (HEXA and HEXB) | 10336991, 11707436, 12706724, 8993162
N-acetylglucosamine-6-sulfatase, lysosomal | H2O + keratan sulfate I, degradation product 18 <-> H+ + sulfate + keratan sulfate I, degradation product 19 | lysosome | 3.1.6.14 | GNS | 3196333, 3689314, 3689315
beta-N-acetylhexosaminidase, lysosomal | H2O + keratan sulfate I, degradation product 19 -> N-acetyl-D-glucosamine + keratan sulfate I, degradation product 20 | lysosome | 3.2.1.52 | (HEXA and HEXB) or (HEXB) or (HEXA) | 10336991, 11707436, 12706724, 8993162
N-acetylglucosamine-6-sulfatase, lysosomal | H2O + keratan sulfate I, degradation product 21 <-> H+ + sulfate + keratan sulfate I, degradation product 22 | lysosome | 3.1.6.14 | GNS | 3196333, 3689314, 3689315
beta-N-acetylhexosaminidase, lysosomal | H2O + keratan sulfate I, degradation product 22 -> N-acetyl-D-glucosamine + keratan sulfate I, degradation product 23 | lysosome | 3.2.1.52 | (HEXA and HEXB) or (HEXB) or (HEXA) | 10336991, 11707436, 12706724, 8993162
N-acetylglucosamine-6-sulfatase, lysosomal | H2O + keratan sulfate I, degradation product 24 <-> H+ + sulfate + keratan sulfate I, degradation product 25 | lysosome | 3.1.6.14 | GNS | 3196333, 3689314, 3689315
beta-N-acetylhexosaminidase, lysosomal | H2O + keratan sulfate I, degradation product 25 -> N-acetyl-D-glucosamine + keratan sulfate I, degradation product 26 | lysosome | 3.2.1.52 | (HEXA and HEXB) or (HEXB) or (HEXA) | 10336991, 11707436, 12706724, 8993162
N-acetylglucosamine-6-sulfatase, lysosomal | H2O + keratan sulfate I, degradation product 27 <-> H+ + sulfate + keratan sulfate I, degradation product 28 | lysosome | 3.1.6.14 | GNS | 3196333, 3689314, 3689315
beta-N-acetylhexosaminidase, lysosomal | H2O + keratan sulfate I, degradation product 28 -> N-acetyl-D-glucosamine + keratan sulfate I, degradation product 29 | lysosome | 3.2.1.52 | (HEXB) or (HEXA) or (HEXA and HEXB) | 10336991, 11707436, 12706724, 8993162
N-acetylglucosamine-6-sulfatase, lysosomal | H2O + keratan sulfate I, degradation product 30 <-> H+ + sulfate + keratan sulfate I, degradation product 31 | lysosome | 3.1.6.14 | GNS | 3196333, 3689314, 3689315
beta-N-acetylhexosaminidase, lysosomal | H2O + keratan sulfate I, degradation product 31 -> N-acetyl-D-glucosamine + keratan sulfate I, degradation product 32 | lysosome | 3.2.1.52 | (HEXA) or (HEXA and HEXB) or (HEXB) | 10336991, 11707436, 12706724, 8993162
N-acetylglucosamine-6-sulfatase, lysosomal | H2O + keratan sulfate I, degradation product 33 <-> H+ + sulfate + keratan sulfate I, degradation product 34 | lysosome | 3.1.6.14 | GNS | 3196333, 3689314, 3689315
beta-N-acetylhexosaminidase, lysosomal | H2O + keratan sulfate I, degradation product 34 -> N-acetyl-D-glucosamine + keratan sulfate I, degradation product 35 | lysosome | 3.2.1.52 | (HEXB) or (HEXA and HEXB) or (HEXA) | 10336991, 11707436, 12706724, 8993162
N-acetylglucosamine-6-sulfatase, lysosomal | H2O + keratan sulfate I, degradation product 36 <-> H+ + sulfate + keratan sulfate I, degradation product 37 | lysosome | 3.1.6.14 | GNS | 3196333, 3689314, 3689315
beta-N-acetylhexosaminidase, lysosomal | H2O + keratan sulfate I, degradation product 37 -> N-acetyl-D-glucosamine + keratan sulfate I, degradation product 38 | lysosome | 3.2.1.52 | (HEXA and HEXB) or (HEXB) or (HEXA) | 10336991, 11707436, 12706724, 8993162
galactose-6-sulfate sulfatase, lysosomal | H2O + keratan sulfate II (core 2-linked), degradation product 1 <-> H+ + sulfate + keratan sulfate II (core 2-linked), degradation product 2 | lysosome | 3.1.6.4 | (CTSA) and (GLB1) and (GALNS) and (NEU1) | 11550799, 1755850, 1794986, 1953646, 2111707, 3143362, 39554, 7213753, 7575473, 8985184, 9020182, 9054950
beta-galactosidase, lysosomal | 2 H2O + keratan sulfate II (core 2-linked), degradation product 2 -> 2 D-Galactose + keratan sulfate II (core 2-linked), degradation product 3 | lysosome | 3.2.1.23 | (CTSA) and (GLB1) and (GALNS) and (NEU1) or (CTSA) and (GLB1) | 11550799, 1755850, 1794986, 1953646, 2111707, 3143362, 39554, 7213753, 7575473, 8985184, 9020182, 9054950
beta-N-acetylhexosaminidase A, lysosomal | 2 H2O + keratan sulfate II (core 2-linked), degradation product 3 -> H+ + N-acetyl-D-glucosamine + sulfate + keratan sulfate II (core 2-linked), degradation product 5 | lysosome | - | (HEXA) or (HEXA and HEXB) | 10336991, 11707436, 12706724, 8993162
beta-galactosidase, lysosomal | H2O + keratan sulfate II (core 2-linked), degradation product 5 -> D-Galactose + keratan sulfate II (core 2-linked), degradation product 6 | lysosome | 3.2.1.23 | (CTSA) and (GLB1) and (GALNS) and (NEU1) or (CTSA) and (GLB1) | 11550799, 1755850, 1794986, 1953646, 2111707, 3143362, 39554, 7213753, 7575473, 8985184, 9020182, 9054950
beta-N-acetylhexosaminidase A, lysosomal | 2 H2O + keratan sulfate II (core 2-linked), degradation product 6 -> H+ + N-acetyl-D-glucosamine + sulfate + keratan sulfate II (core 2-linked), degradation product 8 | lysosome | - | (HEXA) or (HEXA and HEXB) | 10336991, 11707436, 12706724, 8993162
beta-galactosidase, lysosomal | H2O + keratan sulfate II (core 2-linked), degradation product 8 -> D-Galactose + keratan sulfate II (core 2-linked), degradation product 9 | lysosome | 3.2.1.23 | (CTSA) and (GLB1) and (GALNS) and (NEU1) or (CTSA) and (GLB1) | 11550799, 1755850, 1794986, 1953646, 2111707, 3143362, 39554, 7213753, 7575473, 8985184, 9020182, 9054950
beta-N-acetylhexosaminidase, lysosomal | H2O + keratan sulfate II (core 2-linked), degradation product 9 -> N-acetyl-D-glucosamine + F1alpha | lysosome | 3.2.1.52 | (HEXA and HEXB) or (HEXA) or (HEXB) | 10336991, 11707436, 12706724, 8993162
beta-galactosidase, lysosomal | H2O + F1alpha -> D-Galactose + Core 6 | lysosome | 3.2.1.18 | (CTSA) and (GLB1) and (GALNS) and (NEU1) or (CTSA) and (GLB1) | 11550799, 1755850, 1794986, 1953646, 2111707, 3143362, 39554, 7213753, 7575473, 8985184, 9020182, 9054950
N-acetylglucosaminidase, lysosomal | H2O + Core 6 -> N-acetyl-D-glucosamine + Tn antigen | lysosome | - | - | -
N-acetylgalactosaminidase, alpha- | H+ + Tn antigen + UDP -> protein-linked serine or threonine residue (O-glycosylation site) + UDP-N-acetyl-D-galactosamine(2-) | lysosome | 3.2.1.49 | NAGA | 2174888, 2551294
N-acetylglucosamine-6-sulfatase, lysosomal | H2O + keratan sulfate II (core 2-linked), degradation product 3 <-> H+ + sulfate + keratan sulfate II (core 2-linked), degradation product 4 | lysosome | 3.1.6.14 | GNS | 3196333, 3689314, 3689315
beta-N-acetylhexosaminidase, lysosomal | H2O + keratan sulfate II (core 2-linked), degradation product 4 -> N-acetyl-D-glucosamine + keratan sulfate II (core 2-linked), degradation product 5 | lysosome | 3.2.1.52 | (HEXA and HEXB) or (HEXA) or (HEXB) | 10336991, 11707436, 12706724, 8993162
N-acetylglucosamine-6-sulfatase, lysosomal | H2O + keratan sulfate II (core 2-linked), degradation product 6 <-> H+ + sulfate + keratan sulfate II (core 2-linked), degradation product 7 | lysosome | 3.1.6.14 | GNS | 3196333, 3689314, 3689315
beta-N-acetylhexosaminidase, lysosomal | H2O + keratan sulfate II (core 2-linked), degradation product 7 -> N-acetyl-D-glucosamine + keratan sulfate II (core 2-linked), degradation product 8 | lysosome | 3.2.1.52 | (HEXB) or (HEXA) or (HEXA and HEXB) | 10336991, 11707436, 12706724, 8993162
galactose-6-sulfate sulfatase, lysosomal | H2O + keratan sulfate II (core 4-linked), degradation product 1 <-> H+ + sulfate + keratan sulfate II (core 4-linked), degradation product 2 | lysosome | 3.1.6.4 | (CTSA) and (GLB1) and (GALNS) and (NEU1) | 11550799, 1755850, 1794986, 1953646, 2111707, 3143362, 39554, 7213753, 7575473, 8985184, 9020182, 9054950
beta-galactosidase, lysosomal | 2 H2O + keratan sulfate II (core 4-linked), degradation product 2 -> 2 D-Galactose + keratan sulfate II (core 4-linked), degradation product 3 | lysosome | 3.2.1.23 | (CTSA) and (GLB1) and (GALNS) and (NEU1) or (CTSA) and (GLB1) | 11550799, 1755850, 1794986, 1953646, 2111707, 3143362, 39554, 7213753, 7575473, 8985184, 9020182, 9054950
beta-N-acetylhexosaminidase A, lysosomal | 3 H2O + keratan sulfate II (core 4-linked), degradation product 3 -> H+ + 2 N-acetyl-D-glucosamine + sulfate + keratan sulfate II (core 2-linked), degradation product 5 | lysosome | - | (HEXA) or (HEXA and HEXB) | 10336991, 11707436, 12706724, 8993162
N-acetylglucosamine-6-sulfatase, lysosomal | H2O + keratan sulfate II (core 4-linked), degradation product 3 <-> H+ + sulfate + keratan sulfate II (core 4-linked), degradation product 4 | lysosome | 3.1.6.14 | GNS | 3196333, 3689314, 3689315
beta-N-acetylhexosaminidase, lysosomal | 2 H2O + keratan sulfate II (core 4-linked), degradation product 4 -> 2 N-acetyl-D-glucosamine + keratan sulfate II (core 2-linked), degradation product 5 | lysosome | 3.2.1.52 | (HEXA and HEXB) or (HEXA) or (HEXB) | 10336991, 11707436, 12706724, 8993162
sialidase, lysosomal | H2O + keratan sulfate II (core 2-linked) -> N-acetylneuraminate + keratan sulfate II (core 2-linked), degradation product 1 | lysosome | 3.2.1.18 | (CTSA) and (GLB1) and (GALNS) and (NEU1) | 11550799, 1755850, 1794986, 1953646, 2111707, 3143362, 39554, 7213753, 7575473, 8985184, 9020182, 9054950
sialidase, lysosomal | H2O + keratan sulfate II (core 4-linked) -> N-acetylneuraminate + keratan sulfate II (core 4-linked), degradation product 1 | lysosome | 3.2.1.18 | (CTSA) and (GLB1) and (GALNS) and (NEU1) | 11550799, 1755850, 1794986, 1953646, 2111707, 3143362, 39554, 7213753, 7575473, 8985184, 9020182, 9054950

Genes: FUCA2, FUCA1, CTSA, GLB1, GALNS, NEU1, AGA, HEXB, HEXA, NAGA, GNS